Hodgkin lymphoma, lymphocyte depletion
Organism: Homo sapiens
Source: DisGeNet, disease

Members (11):
CFLAR, CSF3, GATA3, GSTP1, IFNA2, MTHFD2, NFKBIA, PTPN1, REL, TNFRSF8, UGT1A1